Category: Growth Hormone-Secreting Pituitary Adenoma
Organism: Homo sapiens
Source: DisGeNet, disease

Members (5):
- AIP, GH1, GNAS, GPR101, PRL